reticuline N-methyltransferase
Rhea reaction RHEA:51560

Enzyme classification: EC 2.1.1.337, reticuline N-methyltransferase
Equation: (S)-bulbocapnine + S-adenosyl-L-methionine = (S)-N-methylbulbocapnine + S-adenosyl-L-homocysteine + H(+)
Left side:
- (S)-bulbocapnine [bulbocapnine(1+)]: CHEBI:134215; formula C19H20NO4, charge 1; SMILES COc1ccc2c(c1O)-c1c3c(cc4c1[C@H](C2)[NH+](C)CC4)OCO3
- S-adenosyl-L-methionine [S-adenosyl-L-methionine zwitterion]: CHEBI:59789; formula C15H23N6O5S, charge 1; SMILES C[S+](CC[C@H]([NH3+])C(=O)[O-])C[C@H]1O[C@@H](n2cnc3c(N)ncnc32)[C@H](O)[C@@H]1O
Right side:
- (S)-N-methylbulbocapnine [N-methylbulbocapnine(1+)]: CHEBI:134217; formula C20H22NO4, charge 1; SMILES COc1ccc2c(c1O)-c1c3c(cc4c1[C@H](C2)[N+](C)(C)CC4)OCO3
- S-adenosyl-L-homocysteine [S-adenosyl-L-homocysteine zwitterion]: CHEBI:57856; formula C14H20N6O5S, charge 0; SMILES Nc1ncnc2c1ncn2[C@@H]1O[C@H](CSCC[C@H]([NH3+])C(=O)[O-])[C@@H](O)[C@H]1O
- H(+) [hydron]: CHEBI:15378; formula H, charge 1; SMILES [H+]
Reaction SMILES (left to right): [H][C@]12CC3=C(C(O)=C(OC)C=C3)C3=C1/C(=C\C1=C3OCO1)CC[NH+]2C.C[S+](CC[C@H]([NH3+])C(=O)[O-])C[C@H]1O[C@@H](N2C=NC3=C2N=CN=C3N)[C@H](O)[C@@H]1O>>[H][C@]12CC3=C(C(O)=C(OC)C=C3)C3=C1/C(=C\C1=C3OCO1)CC[N+]2(C)C.NC1=NC=NC2=C1N=CN2[C@@H]1O[C@H](CSCC[C@H]([NH3+])C(=O)[O-])[C@@H](O)[C@H]1O.[H+]
Status: approved, chemically balanced.

Enzymes curated in Swiss-Prot (1 proteins, 1 organisms):
- Papaver somniferum (Opium poppy): RNMT, Reticuline N-methyltransferase (A0A1C9U5X5; experimental; PMID:27634038)

Literature: PMID:27634038
